S-methyl-5'-thioadenosine degradation III

Organisms with evidence: Thermotoga maritima, Plasmodium falciparum, Pseudomonas aeruginosa PAO1
Source: MetaCyc
The source copy stores no step order; order and directions below are inferred from shared metabolites.

Identifier: PWY-6753
Synonyms: methylthioadenosine degradation III
Pathway class: S-methyl-5'-thioadenosine Degradation
Expected taxonomic range: Archaea; Apicomplexa; Bacteria

Reactions in order:
1. H+ + S-methyl-5'-thioadenosine + H2O => S-methyl-5'-thioinosine + ammonium (EC 3.5.4.31; RXN-10035)
   enzyme: 5-methylthioadenosine deaminase [Thermotoga maritima], encoded by mtaD (TM_0936); cofactors: Zn2+
   enzyme: S-methyl-5'-thioadenosine deaminase [Plasmodium falciparum], encoded by ADE (Q86GS5)
2. S-methyl-5'-thioinosine + phosphate => hypoxanthine + S-methyl-5-thio-α-D-ribose 1-phosphate (EC 2.4.2.44; RXN-12241)
   enzyme: S-methyl-5'-thioinosine phosphorylase [Pseudomonas aeruginosa], encoded by PA3004
   enzyme: S-methyl-5'-methylthioinosine phosphorylase [Plasmodium falciparum], encoded by PNP (Q8T9Z7)

Genes (4): mtaD, ADE, PA3004, PNP
